Possible Homo sapiens genes, matched automatically to the figure's text: SPINK5, C3, C5, ERVK-2, ERVK-3, C5AR1, C6, C7, C8A, C8B, C8G, C9, MASP1

Caption: A visual representation of the mechanisms of complement activation by SARS-CoV-2, and the routes by which this may directly lead to symptoms and ultimately hospitalisation. Also highlighted are areas of the pathway which are currently showing promise in the development of treatments for those suffering with infection.
Paper: Drug delivery systems as immunomodulators for therapy of infectious disease: Relevance to COVID-19. Danielle Brain, et al. Adv Drug Deliv Rev. 2021 Nov;178:113848-113848. PMC8233062, F1
Pathway figure: Drug delivery systems as immunomodulators for therapy of infectious disease: Relevance to COVID-19
